2 reactions in ModelSEED biochemistry, ordered through shared intermediates.

1. Acetyl-CoA + N5-hydroxy-L-ornithine <=> CoA + N5-acetyl-N5-hydroxy-L-ornithine
  N-hydroxyornithine acetyltransferase, rxn21421
2. 3 ATP + 3 Glycine + Fe+3 + 3 N5-acetyl-N5-hydroxy-L-ornithine <=> 3 H2O + 3 PPi + 3 AMP + 6 H+ + Ferrichrome
  unnamed reaction, rxn41243

The MetaCyc pathway above is ferrichrome biosynthesis.
Classes: Siderophore Biosynthesis; Secondary Metabolite Biosynthesis